ZNF510 (zinc finger protein 510)
Signalling relations curated in SPIKE. Organism: Homo sapiens.

Interacts with: SMAD1 (Y2H) [PMID 15231748]